Nmrk2 (MGI:MGI:1916814)
Organism: Mus musculus
Type: Gene Ontology causal activity model

Annotated activities:
- Nmrk2 acts causally upstream of or within negative regulation of myoblast differentiation [PMID 10613898]
- Nmrk2 has protein binding; input Itgb1 [PMID 10613898]
Other statements:
- Nmrk2 (located in intracellular anatomical structure) [PMID 10613898]